MELK (maternal embryonic leucine zipper kinase)
Homo sapiens, PhosphoSitePlus regulatory sites

Protein type: EC 2.7.10.2; EC 2.7.11.1; KINASE; Kinase, protein; Protein kinase, CAMK; Protein kinase, Ser/Thr (non-receptor); Protein kinase, tyrosine (non-receptor); RNA splicing
UniProt: Q14680

Modified sites with a known effect (3):
- T167 phosphorylation: NKDYHLQtCCGSLAY | domain Pkinase | function: enzymatic activity, induced | PMID 16216881
- S171 phosphorylation: HLQTCCGsLAYAAPE | domain Pkinase | function: enzymatic activity, induced | PMID 16216881
- T478 phosphorylation: RNQCLKEtPIKIPVN | function: molecular association, regulation | process: translation, altered | protein binding: NIPP-1 (induced) | note: regulates translation = spliceosome assembly | PMID 14699119
